RHEA:84795: (3R)-hydroxy-(8Z,11Z,14Z,17Z)-eicosatetraenoyl-CoA + NAD(+) = 3-oxo-(8Z,11Z,14Z,17Z)-eicosatetraenoyl-CoA + NADH + H(+)

Left side:
- (3R)-hydroxy-(8Z,11Z,14Z,17Z)-eicosatetraenoyl-CoA [(3R,8Z,11Z,14Z,17Z)-3-hydroxyicosatetraenoyl-CoA(4−)]: CHEBI:76457; formula C41H62N7O18P3S, charge -4; SMILES CC/C=C\C/C=C\C/C=C\C/C=C\CCCC[C@@H](O)CC(=O)SCCNC(=O)CCNC(=O)[C@H](O)C(C)(C)COP(=O)([O-])OP(=O)([O-])OC[C@H]1O[C@@H](n2cnc3c(N)ncnc32)[C@H](O)[C@@H]1OP(=O)([O-])[O-]
- NAD(+) [NAD(1−)]: CHEBI:57540; formula C21H26N7O14P2, charge -1; SMILES NC(=O)c1ccc[n+]([C@@H]2O[C@H](COP(=O)([O-])OP(=O)([O-])OC[C@H]3O[C@@H](n4cnc5c(N)ncnc54)[C@H](O)[C@@H]3O)[C@@H](O)[C@H]2O)c1
Right side:
- 3-oxo-(8Z,11Z,14Z,17Z)-eicosatetraenoyl-CoA [(8Z,11Z,14Z,17Z)-3-oxoicosatetraenoyl-CoA(4−)]: CHEBI:71491; formula C41H60N7O18P3S, charge -4; SMILES CC/C=C\C/C=C\C/C=C\C/C=C\CCCCC(=O)CC(=O)SCCNC(=O)CCNC(=O)[C@H](O)C(C)(C)COP(=O)([O-])OP(=O)([O-])OC[C@H]1O[C@@H](n2cnc3c(N)ncnc32)[C@H](O)[C@@H]1OP(=O)([O-])[O-]
- NADH [NADH(2−)]: CHEBI:57945; formula C21H27N7O14P2, charge -2; SMILES NC(=O)C1=CN([C@@H]2O[C@H](COP(=O)([O-])OP(=O)([O-])OC[C@H]3O[C@@H](n4cnc5c(N)ncnc54)[C@H](O)[C@@H]3O)[C@@H](O)[C@H]2O)C=CC1
- H(+) [hydron]: CHEBI:15378; formula H, charge 1; SMILES [H+]
Reaction SMILES (left to right): CC/C=C\C/C=C\C/C=C\C/C=C\CCCC[C@@H](O)CC(=O)SCCNC(=O)CCNC(=O)[C@H](O)C(C)(C)COP(=O)([O-])OP(=O)([O-])OC[C@H]1O[C@@H](N2C=NC3=C2N=CN=C3N)[C@H](O)[C@@H]1OP(=O)([O-])[O-].NC(=O)C1=CC=C[N+]([C@@H]2O[C@H](COP(=O)([O-])OP(=O)([O-])OC[C@H]3O[C@@H](N4C=NC5=C4N=CN=C5N)[C@H](O)[C@@H]3O)[C@@H](O)[C@H]2O)=C1>>CC/C=C\C/C=C\C/C=C\C/C=C\CCCCC(=O)CC(=O)SCCNC(=O)CCNC(=O)[C@H](O)C(C)(C)COP(=O)([O-])OP(=O)([O-])OC[C@H]1O[C@@H](N2C=NC3=C2N=CN=C3N)[C@H](O)[C@@H]1OP(=O)([O-])[O-].NC(=O)C1=CN([C@@H]2O[C@H](COP(=O)([O-])OP(=O)([O-])OC[C@H]3O[C@@H](N4C=NC5=C4N=CN=C5N)[C@H](O)[C@@H]3O)[C@@H](O)[C@H]2O)C=CC1.[H+]
Status: preliminary, chemically balanced.
Comment: Inferred from experimental evidence in parent RHEA:78935.
Specific form of: a long-chain (3R)-hydroxyacyl-CoA + NAD(+) = a long-chain 3-oxo-fatty acyl-CoA + NADH + H(+) (RHEA:78935)

Enzymes curated in Swiss-Prot (3 proteins, 3 organisms):
- Homo sapiens (Human): HSD17B4, Peroxisomal multifunctional enzyme type 2 (P51659; physiological direction left-to-right; curator inference; PMID:15060085)
- Mus musculus (Mouse): Hsd17b4, Peroxisomal multifunctional enzyme type 2 (P51660; physiological direction left-to-right; by similarity)
- Rattus norvegicus (Rat): Hsd17b4, Peroxisomal multifunctional enzyme type 2 (P97852; physiological direction left-to-right; by similarity)

Literature: PMID:35951481
